Left side:
- an L-amino acid tripeptide [tripeptide zwitterion] (outside): CHEBI:155837; formula C6H8N3O4R3, charge 0; SMILES *[C@H]([NH3+])C(=O)N[C@@H](*)C(=O)N[C@@H](*)C(=O)[O-]
- 2 x H(+) [hydron] (outside): CHEBI:15378; formula H, charge 1; SMILES [H+]
Right side:
- an L-amino acid tripeptide [tripeptide zwitterion] (inside): CHEBI:155837; formula C6H8N3O4R3, charge 0; SMILES *[C@H]([NH3+])C(=O)N[C@@H](*)C(=O)N[C@@H](*)C(=O)[O-]
- 2 x H(+) [hydron] (inside): CHEBI:15378; formula H, charge 1; SMILES [H+]
Reaction SMILES (left to right): *[C@H]([NH3+])C(=O)N[C@@H](*)C(=O)N[C@@H](*)C(=O)[O-].[H+].[H+]>>*[C@H]([NH3+])C(=O)N[C@@H](*)C(=O)N[C@@H](*)C(=O)[O-].[H+].[H+]
Status: approved, transport across a membrane, chemically balanced.

Enzymes curated in Swiss-Prot (5 proteins, 5 organisms):
- Rattus norvegicus (Rat): Slc15a2, Solute carrier family 15 member 2 (Q63424; physiological direction left-to-right; experimental; PMID:34433568)
- Danio rerio (Zebrafish) (Brachydanio rerio): slc15a2, Solute carrier family 15 member 2 (B0S6T2; physiological direction left-to-right; by similarity)
- Homo sapiens (Human): SLC15A2, Solute carrier family 15 member 2 (Q16348; physiological direction left-to-right; by similarity)
- Mus musculus (Mouse): Slc15a2, Solute carrier family 15 member 2 (Q9ES07; physiological direction left-to-right; by similarity)
- Oryctolagus cuniculus (Rabbit): SLC15A2, Solute carrier family 15 member 2 (P46029; physiological direction left-to-right; by similarity)

Literature: PMID:34433568

These participants make up RHEA:76187: an L-amino acid tripeptide(out) + 2 H(+)(out) = an L-amino acid tripeptide(in) + 2 H(+)(in)
